Mboat7 (MGI:MGI:1924832)
Organism: Mus musculus
Type: Gene Ontology causal activity model

Annotated activities:
- Mboat7 has lysophospholipid acyltransferase activity [mutant phenotype: PMID 23097495]
- Mboat7 acts causally upstream of or within layer formation in cerebral cortex [mutant phenotype: PMID 23097495]
- Mboat7 acts causally upstream of or within ventricular system development (results in development of 3rd ventricle) [mutant phenotype: PMID 21746835]
- Mboat7 acts causally upstream of or within phosphatidylinositol metabolic process [mutant phenotype: PMID 23472195]
- Mboat7 acts causally upstream of or within ventricular system development (results in development of lateral ventricle) [mutant phenotype: PMID 21746835]
Other statements:
- Mboat7 (located in membrane (part of brain)) [direct assay: PMID 23097495]